Type: protein
Organism: Homo sapiens

Targets:
[this protein] up-regulates the activity of HNRNPM by binding. PMID 20467437
[this protein] is a component of PRP19-CDC5L (complex). PMID 20176811

Regulator: PLRG1
Identifier: O43660
Protein name: Pleiotropic regulator 1